One subsystem of iEcSMS35_1347, a genome-scale metabolic model of Escherichia coli SMS-3-5: 22 reactions and 23 genes.

- L-Alanine + ATP + TRNA(Ala) => L-Alanyl-tRNA(Ala) + AMP + Diphosphate in the cytosol. Alanyl-tRNA synthetase (EC 6.1.1.7), encoded by alaS [EcSMS35_2820].
- L-Arginine + ATP + TRNA(Arg) => AMP + L-Arginyl-tRNA(Arg) + Diphosphate in the cytosol. Arginyl-tRNA synthetase (EC 6.1.1.19), encoded by argS [EcSMS35_1310].
- ATP + L-Cysteine + TRNA(Cys) => AMP + L-Cysteinyl-tRNA(Cys) + Diphosphate in the cytosol. Cysteinyl-tRNA synthetase (EC 6.1.1.16, 6.1.1.15), encoded by cysS [EcSMS35_0571].
- L-Asparagine + ATP + TRNA Asn => AMP + L-Asparaginyl-tRNA(Asn) + Diphosphate in the cytosol. Asparaginyl-tRNA synthetase (EC 6.1.1.22), encoded by asnS [EcSMS35_2190].
- L-Aspartate + ATP + TRNA(Asp) => AMP + L-Aspartyl-tRNA(Asp) + Diphosphate in the cytosol. Aspartyl-tRNA synthetase (EC 6.1.1.12, 6.1.1.23), encoded by aspS [EcSMS35_1320].
- ATP + L-Glutamine + TRNA(Gln) => AMP + L-Glutaminyl-tRNA(Gln) + Diphosphate in the cytosol. Glutaminyl-tRNA synthetase (EC 6.1.1.18), encoded by glnS [EcSMS35_0702].
- ATP + L-Histidine + TRNA(His) => AMP + L-Histidyl-tRNA(His) + Diphosphate in the cytosol. Histidyl-tRNA synthetase (EC 6.1.1.21), encoded by hisS [EcSMS35_2666].
- ATP + L-Isoleucine + TRNA(Ile) => AMP + L-Isoleucyl-tRNA(Ile) + Diphosphate in the cytosol. Isoleucyl-tRNA synthetase (EC 6.1.1.5), encoded by ileS [EcSMS35_0024].
- ATP + L-Leucine + TRNA(Leu) => AMP + L-Leucyl-tRNA(Leu) + Diphosphate in the cytosol. Leucyl-tRNA synthetase (EC 6.1.1.4), encoded by leuS [EcSMS35_0662].
- ATP + Glycine + TRNA(Gly) => AMP + Glycyl-tRNA(Gly) + Diphosphate in the cytosol. Glycyl-tRNA synthetase (EC 6.1.1.14), encoded by glyS [EcSMS35_3881] and glyQ [EcSMS35_3882].
- ATP + L-Lysine + TRNA(Lys) => AMP + L-Lysine-tRNA (Lys) + Diphosphate in the cytosol. Lysyl-tRNA synthetase (EC 6.1.1.6), encoded by lysS [EcSMS35_3023].
- ATP + L-Methionine + TRNA(Met) => AMP + L-Methionyl-tRNA (Met) + Diphosphate in the cytosol. Methionyl-tRNA synthetase (EC 6.1.1.10), encoded by metG [EcSMS35_0929].
- 10-Formyltetrahydrofolate + L-Methionyl-tRNA (Met) => N-Formylmethionyl-tRNA + H+ + 5,6,7,8-Tetrahydrofolate in the cytosol. Methionyl-tRNA formyltransferase (EC 2.1.2.9), encoded by fmt [EcSMS35_3583].
- ATP + L-Proline + TRNA(Pro) => AMP + Diphosphate + L-Prolyl-tRNA(Pro) in the cytosol. Prolyl-tRNA synthetase (EC 6.1.1.15), encoded by proS [EcSMS35_0206].
- ATP + L-Serine + TRNA(Ser) => AMP + Diphosphate + L-Seryl-tRNA(Ser) in the cytosol. Seryl-tRNA synthetase (EC 6.1.1.11), encoded by serS [EcSMS35_2227].
- ATP + L-Serine + TRNA(SeCys) => AMP + Diphosphate + L-Seryl-tRNA(Sec) in the cytosol. Seryl-tRNA synthetase (selenocystein) (EC 6.1.1.11), encoded by serS [EcSMS35_2227].
- Selenophosphate + L-Seryl-tRNA(Sec) => H+ + Phosphate + L-Selenocysteinyl-tRNA(Sec) in the cytosol. Selenocysteine synthase (EC 2.9.1.1), encoded by selA [EcSMS35_3919].
- ATP + L-Threonine + TRNA(Thr) => AMP + Diphosphate + L-Threonyl-tRNA(Thr) in the cytosol. Threonyl-tRNA synthetase (EC 6.1.1.3), encoded by thrS [EcSMS35_1472].
- ATP + TRNA(Trp) + L-Tryptophan => AMP + Diphosphate + L-Tryptophanyl-tRNA(Trp) in the cytosol. Tryptophanyl-tRNA synthetase (EC 6.1.1.2), encoded by trpS [EcSMS35_3660].
- ATP + TRNA(Tyr) + L-Tyrosine => AMP + Diphosphate + L-Tyrosyl-tRNA(Tyr) in the cytosol. Tyrosyl-tRNA synthetase (EC 6.1.1.1), encoded by tyrS [EcSMS35_1562].
- ATP + TRNA(Val) + L-Valine => AMP + Diphosphate + L-Valyl-tRNA(Val) in the cytosol. Valyl-tRNA synthetase (EC 6.1.1.9), encoded by valS [EcSMS35_4738].
- ATP + L-Phenylalanine + TRNA(Phe) => AMP + L-Phenylalanyl-tRNA(Phe) + Diphosphate in the cytosol. Phenylalanyl-tRNA synthetase (EC 6.1.1.20), encoded by pheT [EcSMS35_1477] and pheS [EcSMS35_1476].

Subsystem: tRNA Charging